SB 216763
Gallus gallus, Comparative Toxicogenomics Database, MeSH C417521

Interactions in context:
- SB 216763 results in decreased expression of and results in decreased localization of AR protein (PMID 21980429)
- SB 216763 inhibits the reaction [FSL-1 lipoprotein, synthetic results in increased expression of TLR2 mRNA] (PMID 23405061)
- SB 216763 inhibits the reaction [Lipopolysaccharides results in increased expression of TLR4 mRNA] (PMID 23405061)
- SB 216763 inhibits the reaction [resiquimod results in increased expression of TLR7 mRNA] (PMID 23405061)
